RPS5: innate immunity interactions
Curated in InnateDB. Organism: Homo sapiens.

ADRB2 physically associates with RPS5 (physical association). coimmunoprecipitation, epithelial cell, embryonic kidney cell line, PMID 23798571